Reactions recorded in HMDB (Homo sapiens)

2-(3,4-dihydroxyphenyl)-3,5-dihydroxy-7-{[3,4,5-trihydroxy-6-(hydroxymethyl)oxan-2-yl]oxy}-4H-chromen-4-one = 6-{[2-(3,4-dihydroxyphenyl)-5-hydroxy-4-oxo-7-{[3,4,5-trihydroxy-6-(hydroxymethyl)oxan-2-yl]oxy}-4H-chromen-3-yl]oxy}-3,4,5-trihydroxyoxane-2-carboxylic acid
2-(3,4-dihydroxyphenyl)-3,5-dihydroxy-7-{[3,4,5-trihydroxy-6-(hydroxymethyl)oxan-2-yl]oxy}-4H-chromen-4-one = 6-{[2-(3,4-dihydroxyphenyl)-3-hydroxy-4-oxo-7-{[3,4,5-trihydroxy-6-(hydroxymethyl)oxan-2-yl]oxy}-4H-chromen-5-yl]oxy}-3,4,5-trihydroxyoxane-2-carboxylic acid
2-(3,4-dihydroxyphenyl)-3,5-dihydroxy-7-{[3,4,5-trihydroxy-6-(hydroxymethyl)oxan-2-yl]oxy}-4H-chromen-4-one = [5-(3,5-dihydroxy-4-oxo-7-{[3,4,5-trihydroxy-6-(hydroxymethyl)oxan-2-yl]oxy}-4H-chromen-2-yl)-2-hydroxyphenyl]oxidanesulfonic acid
Bis(5-hydroxynoracronycine) = 6-{[12-(6,11-dihydroxy-2,2,5-trimethyl-10-oxo-3,4,5,10-tetrahydro-2H-1-oxa-5-azatetraphen-4-yl)-6-hydroxy-2,2,5-trimethyl-10-oxo-5,10-dihydro-2H-1-oxa-5-azatetraphen-11-yl]oxy}-3,4,5-trihydroxyoxane-2-carboxylic acid
Bis(5-hydroxynoracronycine) = 6-{[4-(6,11-dihydroxy-2,2,5-trimethyl-10-oxo-5,10-dihydro-2H-1-oxa-5-azatetraphen-12-yl)-11-hydroxy-2,2,5-trimethyl-10-oxo-3,4,5,10-tetrahydro-2H-1-oxa-5-azatetraphen-6-yl]oxy}-3,4,5-trihydroxyoxane-2-carboxylic acid
Bis(5-hydroxynoracronycine) = 6-{[4-(6,11-dihydroxy-2,2,5-trimethyl-10-oxo-5,10-dihydro-2H-1-oxa-5-azatetraphen-12-yl)-6-hydroxy-2,2,5-trimethyl-10-oxo-3,4,5,10-tetrahydro-2H-1-oxa-5-azatetraphen-11-yl]oxy}-3,4,5-trihydroxyoxane-2-carboxylic acid
Bis(5-hydroxynoracronycine) = 6-{[12-(6,11-dihydroxy-2,2,5-trimethyl-10-oxo-3,4,5,10-tetrahydro-2H-1-oxa-5-azatetraphen-4-yl)-11-hydroxy-2,2,5-trimethyl-10-oxo-5,10-dihydro-2H-1-oxa-5-azatetraphen-6-yl]oxy}-3,4,5-trihydroxyoxane-2-carboxylic acid
6,11-dihydroxy-2,2,5-trimethyl-12-(6,8,11-trihydroxy-2,2,5-trimethyl-10-oxo-3,4,5,10-tetrahydro-2H-1-oxa-5-azatetraphen-4-yl)-5,10-dihydro-2H-1-oxa-5-azatetraphen-10-one = 6-{[4-(6,11-dihydroxy-2,2,5-trimethyl-10-oxo-5,10-dihydro-2H-1-oxa-5-azatetraphen-12-yl)-6,11-dihydroxy-2,2,5-trimethyl-10-oxo-3,4,5,10-tetrahydro-2H-1-oxa-5-azatetraphen-8-yl]oxy}-3,4,5-trihydroxyoxane-2-carboxylic acid
6,11-dihydroxy-2,2,5-trimethyl-12-(6,8,11-trihydroxy-2,2,5-trimethyl-10-oxo-3,4,5,10-tetrahydro-2H-1-oxa-5-azatetraphen-4-yl)-5,10-dihydro-2H-1-oxa-5-azatetraphen-10-one = 3,4,5-trihydroxy-6-{[6-hydroxy-2,2,5-trimethyl-10-oxo-12-(6,8,11-trihydroxy-2,2,5-trimethyl-10-oxo-3,4,5,10-tetrahydro-2H-1-oxa-5-azatetraphen-4-yl)-5,10-dihydro-2H-1-oxa-5-azatetraphen-11-yl]oxy}oxane-2-carboxylic acid
6,11-dihydroxy-2,2,5-trimethyl-12-(6,8,11-trihydroxy-2,2,5-trimethyl-10-oxo-3,4,5,10-tetrahydro-2H-1-oxa-5-azatetraphen-4-yl)-5,10-dihydro-2H-1-oxa-5-azatetraphen-10-one = 6-{[4-(6,11-dihydroxy-2,2,5-trimethyl-10-oxo-5,10-dihydro-2H-1-oxa-5-azatetraphen-12-yl)-8,11-dihydroxy-2,2,5-trimethyl-10-oxo-3,4,5,10-tetrahydro-2H-1-oxa-5-azatetraphen-6-yl]oxy}-3,4,5-trihydroxyoxane-2-carboxylic acid
6,11-dihydroxy-2,2,5-trimethyl-12-(6,8,11-trihydroxy-2,2,5-trimethyl-10-oxo-3,4,5,10-tetrahydro-2H-1-oxa-5-azatetraphen-4-yl)-5,10-dihydro-2H-1-oxa-5-azatetraphen-10-one = 6-{[4-(6,11-dihydroxy-2,2,5-trimethyl-10-oxo-5,10-dihydro-2H-1-oxa-5-azatetraphen-12-yl)-6,8-dihydroxy-2,2,5-trimethyl-10-oxo-3,4,5,10-tetrahydro-2H-1-oxa-5-azatetraphen-11-yl]oxy}-3,4,5-trihydroxyoxane-2-carboxylic acid
6,11-dihydroxy-2,2,5-trimethyl-12-(6,8,11-trihydroxy-2,2,5-trimethyl-10-oxo-3,4,5,10-tetrahydro-2H-1-oxa-5-azatetraphen-4-yl)-5,10-dihydro-2H-1-oxa-5-azatetraphen-10-one = 3,4,5-trihydroxy-6-{[11-hydroxy-2,2,5-trimethyl-10-oxo-12-(6,8,11-trihydroxy-2,2,5-trimethyl-10-oxo-3,4,5,10-tetrahydro-2H-1-oxa-5-azatetraphen-4-yl)-5,10-dihydro-2H-1-oxa-5-azatetraphen-6-yl]oxy}oxane-2-carboxylic acid
6,11-dihydroxy-2,2,5-trimethyl-12-(6,7,11-trihydroxy-2,2,5-trimethyl-10-oxo-3,4,5,10-tetrahydro-2H-1-oxa-5-azatetraphen-4-yl)-5,10-dihydro-2H-1-oxa-5-azatetraphen-10-one = 6-{[4-(6,11-dihydroxy-2,2,5-trimethyl-10-oxo-5,10-dihydro-2H-1-oxa-5-azatetraphen-12-yl)-6,11-dihydroxy-2,2,5-trimethyl-10-oxo-3,4,5,10-tetrahydro-2H-1-oxa-5-azatetraphen-7-yl]oxy}-3,4,5-trihydroxyoxane-2-carboxylic acid
6,11-dihydroxy-2,2,5-trimethyl-12-(6,7,11-trihydroxy-2,2,5-trimethyl-10-oxo-3,4,5,10-tetrahydro-2H-1-oxa-5-azatetraphen-4-yl)-5,10-dihydro-2H-1-oxa-5-azatetraphen-10-one = 3,4,5-trihydroxy-6-{[6-hydroxy-2,2,5-trimethyl-10-oxo-12-(6,7,11-trihydroxy-2,2,5-trimethyl-10-oxo-3,4,5,10-tetrahydro-2H-1-oxa-5-azatetraphen-4-yl)-5,10-dihydro-2H-1-oxa-5-azatetraphen-11-yl]oxy}oxane-2-carboxylic acid
6,11-dihydroxy-2,2,5-trimethyl-12-(6,7,11-trihydroxy-2,2,5-trimethyl-10-oxo-3,4,5,10-tetrahydro-2H-1-oxa-5-azatetraphen-4-yl)-5,10-dihydro-2H-1-oxa-5-azatetraphen-10-one = 6-{[4-(6,11-dihydroxy-2,2,5-trimethyl-10-oxo-5,10-dihydro-2H-1-oxa-5-azatetraphen-12-yl)-7,11-dihydroxy-2,2,5-trimethyl-10-oxo-3,4,5,10-tetrahydro-2H-1-oxa-5-azatetraphen-6-yl]oxy}-3,4,5-trihydroxyoxane-2-carboxylic acid
6,11-dihydroxy-2,2,5-trimethyl-12-(6,7,11-trihydroxy-2,2,5-trimethyl-10-oxo-3,4,5,10-tetrahydro-2H-1-oxa-5-azatetraphen-4-yl)-5,10-dihydro-2H-1-oxa-5-azatetraphen-10-one = 6-{[4-(6,11-dihydroxy-2,2,5-trimethyl-10-oxo-5,10-dihydro-2H-1-oxa-5-azatetraphen-12-yl)-6,7-dihydroxy-2,2,5-trimethyl-10-oxo-3,4,5,10-tetrahydro-2H-1-oxa-5-azatetraphen-11-yl]oxy}-3,4,5-trihydroxyoxane-2-carboxylic acid
6,11-dihydroxy-2,2,5-trimethyl-12-(6,7,11-trihydroxy-2,2,5-trimethyl-10-oxo-3,4,5,10-tetrahydro-2H-1-oxa-5-azatetraphen-4-yl)-5,10-dihydro-2H-1-oxa-5-azatetraphen-10-one = 3,4,5-trihydroxy-6-{[11-hydroxy-2,2,5-trimethyl-10-oxo-12-(6,7,11-trihydroxy-2,2,5-trimethyl-10-oxo-3,4,5,10-tetrahydro-2H-1-oxa-5-azatetraphen-4-yl)-5,10-dihydro-2H-1-oxa-5-azatetraphen-6-yl]oxy}oxane-2-carboxylic acid
12-(6,11-dihydroxy-2,2,5-trimethyl-10-oxo-3,4,5,10-tetrahydro-2H-1-oxa-5-azatetraphen-4-yl)-6,7,11-trihydroxy-2,2,5-trimethyl-5,10-dihydro-2H-1-oxa-5-azatetraphen-10-one = 6-{[12-(6,11-dihydroxy-2,2,5-trimethyl-10-oxo-3,4,5,10-tetrahydro-2H-1-oxa-5-azatetraphen-4-yl)-6,11-dihydroxy-2,2,5-trimethyl-10-oxo-5,10-dihydro-2H-1-oxa-5-azatetraphen-7-yl]oxy}-3,4,5-trihydroxyoxane-2-carboxylic acid
12-(6,11-dihydroxy-2,2,5-trimethyl-10-oxo-3,4,5,10-tetrahydro-2H-1-oxa-5-azatetraphen-4-yl)-6,7,11-trihydroxy-2,2,5-trimethyl-5,10-dihydro-2H-1-oxa-5-azatetraphen-10-one = 6-{[12-(6,11-dihydroxy-2,2,5-trimethyl-10-oxo-3,4,5,10-tetrahydro-2H-1-oxa-5-azatetraphen-4-yl)-6,7-dihydroxy-2,2,5-trimethyl-10-oxo-5,10-dihydro-2H-1-oxa-5-azatetraphen-11-yl]oxy}-3,4,5-trihydroxyoxane-2-carboxylic acid
12-(6,11-dihydroxy-2,2,5-trimethyl-10-oxo-3,4,5,10-tetrahydro-2H-1-oxa-5-azatetraphen-4-yl)-6,7,11-trihydroxy-2,2,5-trimethyl-5,10-dihydro-2H-1-oxa-5-azatetraphen-10-one = 3,4,5-trihydroxy-6-{[11-hydroxy-2,2,5-trimethyl-10-oxo-4-(6,7,11-trihydroxy-2,2,5-trimethyl-10-oxo-5,10-dihydro-2H-1-oxa-5-azatetraphen-12-yl)-3,4,5,10-tetrahydro-2H-1-oxa-5-azatetraphen-6-yl]oxy}oxane-2-carboxylic acid
12-(6,11-dihydroxy-2,2,5-trimethyl-10-oxo-3,4,5,10-tetrahydro-2H-1-oxa-5-azatetraphen-4-yl)-6,7,11-trihydroxy-2,2,5-trimethyl-5,10-dihydro-2H-1-oxa-5-azatetraphen-10-one = 3,4,5-trihydroxy-6-{[6-hydroxy-2,2,5-trimethyl-10-oxo-4-(6,7,11-trihydroxy-2,2,5-trimethyl-10-oxo-5,10-dihydro-2H-1-oxa-5-azatetraphen-12-yl)-3,4,5,10-tetrahydro-2H-1-oxa-5-azatetraphen-11-yl]oxy}oxane-2-carboxylic acid
12-(6,11-dihydroxy-2,2,5-trimethyl-10-oxo-3,4,5,10-tetrahydro-2H-1-oxa-5-azatetraphen-4-yl)-6,7,11-trihydroxy-2,2,5-trimethyl-5,10-dihydro-2H-1-oxa-5-azatetraphen-10-one = 6-{[12-(6,11-dihydroxy-2,2,5-trimethyl-10-oxo-3,4,5,10-tetrahydro-2H-1-oxa-5-azatetraphen-4-yl)-7,11-dihydroxy-2,2,5-trimethyl-10-oxo-5,10-dihydro-2H-1-oxa-5-azatetraphen-6-yl]oxy}-3,4,5-trihydroxyoxane-2-carboxylic acid
12-(6,11-dihydroxy-2,2,5-trimethyl-10-oxo-3,4,5,10-tetrahydro-2H-1-oxa-5-azatetraphen-4-yl)-6,8,11-trihydroxy-2,2,5-trimethyl-5,10-dihydro-2H-1-oxa-5-azatetraphen-10-one = 6-{[12-(6,11-dihydroxy-2,2,5-trimethyl-10-oxo-3,4,5,10-tetrahydro-2H-1-oxa-5-azatetraphen-4-yl)-6,11-dihydroxy-2,2,5-trimethyl-10-oxo-5,10-dihydro-2H-1-oxa-5-azatetraphen-8-yl]oxy}-3,4,5-trihydroxyoxane-2-carboxylic acid
12-(6,11-dihydroxy-2,2,5-trimethyl-10-oxo-3,4,5,10-tetrahydro-2H-1-oxa-5-azatetraphen-4-yl)-6,8,11-trihydroxy-2,2,5-trimethyl-5,10-dihydro-2H-1-oxa-5-azatetraphen-10-one = 6-{[12-(6,11-dihydroxy-2,2,5-trimethyl-10-oxo-3,4,5,10-tetrahydro-2H-1-oxa-5-azatetraphen-4-yl)-6,8-dihydroxy-2,2,5-trimethyl-10-oxo-5,10-dihydro-2H-1-oxa-5-azatetraphen-11-yl]oxy}-3,4,5-trihydroxyoxane-2-carboxylic acid
12-(6,11-dihydroxy-2,2,5-trimethyl-10-oxo-3,4,5,10-tetrahydro-2H-1-oxa-5-azatetraphen-4-yl)-6,8,11-trihydroxy-2,2,5-trimethyl-5,10-dihydro-2H-1-oxa-5-azatetraphen-10-one = 3,4,5-trihydroxy-6-{[11-hydroxy-2,2,5-trimethyl-10-oxo-4-(6,8,11-trihydroxy-2,2,5-trimethyl-10-oxo-5,10-dihydro-2H-1-oxa-5-azatetraphen-12-yl)-3,4,5,10-tetrahydro-2H-1-oxa-5-azatetraphen-6-yl]oxy}oxane-2-carboxylic acid
12-(6,11-dihydroxy-2,2,5-trimethyl-10-oxo-3,4,5,10-tetrahydro-2H-1-oxa-5-azatetraphen-4-yl)-6,8,11-trihydroxy-2,2,5-trimethyl-5,10-dihydro-2H-1-oxa-5-azatetraphen-10-one = 3,4,5-trihydroxy-6-{[6-hydroxy-2,2,5-trimethyl-10-oxo-4-(6,8,11-trihydroxy-2,2,5-trimethyl-10-oxo-5,10-dihydro-2H-1-oxa-5-azatetraphen-12-yl)-3,4,5,10-tetrahydro-2H-1-oxa-5-azatetraphen-11-yl]oxy}oxane-2-carboxylic acid
12-(6,11-dihydroxy-2,2,5-trimethyl-10-oxo-3,4,5,10-tetrahydro-2H-1-oxa-5-azatetraphen-4-yl)-6,8,11-trihydroxy-2,2,5-trimethyl-5,10-dihydro-2H-1-oxa-5-azatetraphen-10-one = 6-{[12-(6,11-dihydroxy-2,2,5-trimethyl-10-oxo-3,4,5,10-tetrahydro-2H-1-oxa-5-azatetraphen-4-yl)-8,11-dihydroxy-2,2,5-trimethyl-10-oxo-5,10-dihydro-2H-1-oxa-5-azatetraphen-6-yl]oxy}-3,4,5-trihydroxyoxane-2-carboxylic acid
12-[6,11-dihydroxy-2-(hydroxymethyl)-2,5-dimethyl-10-oxo-3,4,5,10-tetrahydro-2H-1-oxa-5-azatetraphen-4-yl]-6,11-dihydroxy-2,2,5-trimethyl-5,10-dihydro-2H-1-oxa-5-azatetraphen-10-one = 6-({12-[6,11-dihydroxy-2-(hydroxymethyl)-2,5-dimethyl-10-oxo-3,4,5,10-tetrahydro-2H-1-oxa-5-azatetraphen-4-yl]-6-hydroxy-2,2,5-trimethyl-10-oxo-5,10-dihydro-2H-1-oxa-5-azatetraphen-11-yl}oxy)-3,4,5-trihydroxyoxane-2-carboxylic acid
12-[6,11-dihydroxy-2-(hydroxymethyl)-2,5-dimethyl-10-oxo-3,4,5,10-tetrahydro-2H-1-oxa-5-azatetraphen-4-yl]-6,11-dihydroxy-2,2,5-trimethyl-5,10-dihydro-2H-1-oxa-5-azatetraphen-10-one = 6-{[4-(6,11-dihydroxy-2,2,5-trimethyl-10-oxo-5,10-dihydro-2H-1-oxa-5-azatetraphen-12-yl)-11-hydroxy-2-(hydroxymethyl)-2,5-dimethyl-10-oxo-3,4,5,10-tetrahydro-2H-1-oxa-5-azatetraphen-6-yl]oxy}-3,4,5-trihydroxyoxane-2-carboxylic acid
12-[6,11-dihydroxy-2-(hydroxymethyl)-2,5-dimethyl-10-oxo-3,4,5,10-tetrahydro-2H-1-oxa-5-azatetraphen-4-yl]-6,11-dihydroxy-2,2,5-trimethyl-5,10-dihydro-2H-1-oxa-5-azatetraphen-10-one = 6-{[4-(6,11-dihydroxy-2,2,5-trimethyl-10-oxo-5,10-dihydro-2H-1-oxa-5-azatetraphen-12-yl)-6-hydroxy-2-(hydroxymethyl)-2,5-dimethyl-10-oxo-3,4,5,10-tetrahydro-2H-1-oxa-5-azatetraphen-11-yl]oxy}-3,4,5-trihydroxyoxane-2-carboxylic acid
12-[6,11-dihydroxy-2-(hydroxymethyl)-2,5-dimethyl-10-oxo-3,4,5,10-tetrahydro-2H-1-oxa-5-azatetraphen-4-yl]-6,11-dihydroxy-2,2,5-trimethyl-5,10-dihydro-2H-1-oxa-5-azatetraphen-10-one = 6-({12-[6,11-dihydroxy-2-(hydroxymethyl)-2,5-dimethyl-10-oxo-3,4,5,10-tetrahydro-2H-1-oxa-5-azatetraphen-4-yl]-11-hydroxy-2,2,5-trimethyl-10-oxo-5,10-dihydro-2H-1-oxa-5-azatetraphen-6-yl}oxy)-3,4,5-trihydroxyoxane-2-carboxylic acid
12-[6,11-dihydroxy-2-(hydroxymethyl)-2,5-dimethyl-10-oxo-3,4,5,10-tetrahydro-2H-1-oxa-5-azatetraphen-4-yl]-6,11-dihydroxy-2,2,5-trimethyl-5,10-dihydro-2H-1-oxa-5-azatetraphen-10-one = {[4-(6,11-dihydroxy-2,2,5-trimethyl-10-oxo-5,10-dihydro-2H-1-oxa-5-azatetraphen-12-yl)-6,11-dihydroxy-2,5-dimethyl-10-oxo-3,4,5,10-tetrahydro-2H-1-oxa-5-azatetraphen-2-yl]methoxy}sulfonic acid
12-(6,11-dihydroxy-2,2,5-trimethyl-10-oxo-3,4,5,10-tetrahydro-2H-1-oxa-5-azatetraphen-4-yl)-6,11-dihydroxy-2-(hydroxymethyl)-2,5-dimethyl-5,10-dihydro-2H-1-oxa-5-azatetraphen-10-one = 6-{[12-(6,11-dihydroxy-2,2,5-trimethyl-10-oxo-3,4,5,10-tetrahydro-2H-1-oxa-5-azatetraphen-4-yl)-6-hydroxy-2-(hydroxymethyl)-2,5-dimethyl-10-oxo-5,10-dihydro-2H-1-oxa-5-azatetraphen-11-yl]oxy}-3,4,5-trihydroxyoxane-2-carboxylic acid
12-(6,11-dihydroxy-2,2,5-trimethyl-10-oxo-3,4,5,10-tetrahydro-2H-1-oxa-5-azatetraphen-4-yl)-6,11-dihydroxy-2-(hydroxymethyl)-2,5-dimethyl-5,10-dihydro-2H-1-oxa-5-azatetraphen-10-one = 6-({4-[6,11-dihydroxy-2-(hydroxymethyl)-2,5-dimethyl-10-oxo-5,10-dihydro-2H-1-oxa-5-azatetraphen-12-yl]-11-hydroxy-2,2,5-trimethyl-10-oxo-3,4,5,10-tetrahydro-2H-1-oxa-5-azatetraphen-6-yl}oxy)-3,4,5-trihydroxyoxane-2-carboxylic acid
12-(6,11-dihydroxy-2,2,5-trimethyl-10-oxo-3,4,5,10-tetrahydro-2H-1-oxa-5-azatetraphen-4-yl)-6,11-dihydroxy-2-(hydroxymethyl)-2,5-dimethyl-5,10-dihydro-2H-1-oxa-5-azatetraphen-10-one = 6-({4-[6,11-dihydroxy-2-(hydroxymethyl)-2,5-dimethyl-10-oxo-5,10-dihydro-2H-1-oxa-5-azatetraphen-12-yl]-6-hydroxy-2,2,5-trimethyl-10-oxo-3,4,5,10-tetrahydro-2H-1-oxa-5-azatetraphen-11-yl}oxy)-3,4,5-trihydroxyoxane-2-carboxylic acid
12-(6,11-dihydroxy-2,2,5-trimethyl-10-oxo-3,4,5,10-tetrahydro-2H-1-oxa-5-azatetraphen-4-yl)-6,11-dihydroxy-2-(hydroxymethyl)-2,5-dimethyl-5,10-dihydro-2H-1-oxa-5-azatetraphen-10-one = 6-{[12-(6,11-dihydroxy-2,2,5-trimethyl-10-oxo-3,4,5,10-tetrahydro-2H-1-oxa-5-azatetraphen-4-yl)-11-hydroxy-2-(hydroxymethyl)-2,5-dimethyl-10-oxo-5,10-dihydro-2H-1-oxa-5-azatetraphen-6-yl]oxy}-3,4,5-trihydroxyoxane-2-carboxylic acid
12-(6,11-dihydroxy-2,2,5-trimethyl-10-oxo-3,4,5,10-tetrahydro-2H-1-oxa-5-azatetraphen-4-yl)-6,11-dihydroxy-2-(hydroxymethyl)-2,5-dimethyl-5,10-dihydro-2H-1-oxa-5-azatetraphen-10-one = {[12-(6,11-dihydroxy-2,2,5-trimethyl-10-oxo-3,4,5,10-tetrahydro-2H-1-oxa-5-azatetraphen-4-yl)-6,11-dihydroxy-2,5-dimethyl-10-oxo-5,10-dihydro-2H-1-oxa-5-azatetraphen-2-yl]methoxy}sulfonic acid
3-(3,4-dimethoxyphenyl)-N-[2-(3,4-dimethoxyphenyl)ethyl]oxirane-2-carboximidic acid = 2-amino-4-({1-[(carboxymethyl)-C-hydroxycarbonimidoyl]-2-{[2-(3,4-dimethoxyphenyl)-1-{[2-(3,4-dimethoxyphenyl)ethyl]-C-hydroxycarbonimidoyl}-2-hydroxyethyl]sulfanyl}ethyl}-C-hydroxycarbonimidoyl)butanoic acid
3-(3,4-dimethoxyphenyl)-N-[2-(3,4-dimethoxyphenyl)ethyl]oxirane-2-carboximidic acid = 2-amino-4-({1-[(carboxymethyl)-C-hydroxycarbonimidoyl]-2-{[1-(3,4-dimethoxyphenyl)-2-{[2-(3,4-dimethoxyphenyl)ethyl]-C-hydroxycarbonimidoyl}-2-hydroxyethyl]sulfanyl}ethyl}-C-hydroxycarbonimidoyl)butanoic acid
3-(3,4-dimethoxyphenyl)-N-[2-(1-hydroxy-3-methoxy-4-oxocyclohexa-2,5-dien-1-yl)ethyl]prop-2-enimidic acid = 6-{[1-(2-{[3-(3,4-dimethoxyphenyl)-1-hydroxyprop-2-en-1-ylidene]amino}ethyl)-3-methoxy-4-oxocyclohexa-2,5-dien-1-yl]oxy}-3,4,5-trihydroxyoxane-2-carboxylic acid
N-[2-(3,4-dimethoxyphenyl)ethyl]-3-(1-hydroxy-3-methoxy-4-oxocyclohexa-2,5-dien-1-yl)prop-2-enimidic acid = 6-{[1-(2-{[2-(3,4-dimethoxyphenyl)ethyl]-C-hydroxycarbonimidoyl}eth-1-en-1-yl)-3-methoxy-4-oxocyclohexa-2,5-dien-1-yl]oxy}-3,4,5-trihydroxyoxane-2-carboxylic acid
3-(3,4-dimethoxyphenyl)-N-[2-(1-hydroxy-3-methoxy-4-oxocyclohexa-2,5-dien-1-yl)ethyl]propanimidic acid = 6-{[1-(2-{[3-(3,4-dimethoxyphenyl)-1-hydroxypropylidene]amino}ethyl)-3-methoxy-4-oxocyclohexa-2,5-dien-1-yl]oxy}-3,4,5-trihydroxyoxane-2-carboxylic acid
N-[2-(3,4-dimethoxyphenyl)ethyl]-3-(1-hydroxy-3-methoxy-4-oxocyclohexa-2,5-dien-1-yl)propanimidic acid = 6-{[1-(2-{[2-(3,4-dimethoxyphenyl)ethyl]-C-hydroxycarbonimidoyl}ethyl)-3-methoxy-4-oxocyclohexa-2,5-dien-1-yl]oxy}-3,4,5-trihydroxyoxane-2-carboxylic acid
5-(2-hydroxy-4-methoxyphenyl)-12,12-dimethyl-3,11,14-trioxatetracyclo[8.5.0.0²,⁷.0¹³,¹⁵]pentadeca-1(10),2(7),5,8-tetraen-4-one = 6-(2-{12,12-dimethyl-4-oxo-3,11,14-trioxatetracyclo[8.5.0.0²,⁷.0¹³,¹⁵]pentadeca-1(10),2(7),5,8-tetraen-5-yl}-5-methoxyphenoxy)-3,4,5-trihydroxyoxane-2-carboxylic acid
5-(2-hydroxy-4-methoxyphenyl)-12,12-dimethyl-3,11,14-trioxatetracyclo[8.5.0.0²,⁷.0¹³,¹⁵]pentadeca-1(10),2(7),5,8-tetraen-4-one = 2-amino-4-({1-[(carboxymethyl)-C-hydroxycarbonimidoyl]-2-{[10-hydroxy-3-(2-hydroxy-4-methoxyphenyl)-8,8-dimethyl-2-oxo-2H,8H,9H,10H-pyrano[2,3-h]chromen-9-yl]sulfanyl}ethyl}-C-hydroxycarbonimidoyl)butanoic acid
5-(2-hydroxy-4-methoxyphenyl)-12,12-dimethyl-3,11,14-trioxatetracyclo[8.5.0.0²,⁷.0¹³,¹⁵]pentadeca-1(10),2(7),5,8-tetraen-4-one = 2-amino-4-({1-[(carboxymethyl)-C-hydroxycarbonimidoyl]-2-{[9-hydroxy-3-(2-hydroxy-4-methoxyphenyl)-8,8-dimethyl-2-oxo-2H,8H,9H,10H-pyrano[2,3-h]chromen-10-yl]sulfanyl}ethyl}-C-hydroxycarbonimidoyl)butanoic acid
7-chloro-2-(1-hydroxy-3-methoxy-4-oxocyclohexa-2,5-dien-1-yl)-3,5,6,8-tetramethoxy-4H-chromen-4-one = 6-{[1-(7-chloro-3,5,6,8-tetramethoxy-4-oxo-4H-chromen-2-yl)-3-methoxy-4-oxocyclohexa-2,5-dien-1-yl]oxy}-3,4,5-trihydroxyoxane-2-carboxylic acid
14-methoxy-6-(3-methylbut-2-en-1-yl)-8,17-dioxatetracyclo[8.7.0.0²,⁷.0¹¹,¹⁶]heptadeca-2(7),3,5,11(16),12,14-hexaene-4,5-diol = 3,4,5-trihydroxy-6-{[5-hydroxy-14-methoxy-6-(3-methylbut-2-en-1-yl)-8,17-dioxatetracyclo[8.7.0.0²,⁷.0¹¹,¹⁶]heptadeca-2(7),3,5,11(16),12,14-hexaen-4-yl]oxy}oxane-2-carboxylic acid
14-methoxy-6-(3-methylbut-2-en-1-yl)-8,17-dioxatetracyclo[8.7.0.0²,⁷.0¹¹,¹⁶]heptadeca-2(7),3,5,11(16),12,14-hexaene-4,5-diol = 3,4,5-trihydroxy-6-{[4-hydroxy-14-methoxy-6-(3-methylbut-2-en-1-yl)-8,17-dioxatetracyclo[8.7.0.0²,⁷.0¹¹,¹⁶]heptadeca-2,4,6,11(16),12,14-hexaen-5-yl]oxy}oxane-2-carboxylic acid
14-methoxy-6-(3-methylbut-2-en-1-yl)-8,17-dioxatetracyclo[8.7.0.0²,⁷.0¹¹,¹⁶]heptadeca-2(7),3,5,11,13,15-hexaene-5,13-diol = 3,4,5-trihydroxy-6-{[5-hydroxy-14-methoxy-6-(3-methylbut-2-en-1-yl)-8,17-dioxatetracyclo[8.7.0.0²,⁷.0¹¹,¹⁶]heptadeca-2(7),3,5,11,13,15-hexaen-13-yl]oxy}oxane-2-carboxylic acid
14-methoxy-6-(3-methylbut-2-en-1-yl)-8,17-dioxatetracyclo[8.7.0.0²,⁷.0¹¹,¹⁶]heptadeca-2(7),3,5,11,13,15-hexaene-5,13-diol = 3,4,5-trihydroxy-6-{[13-hydroxy-14-methoxy-6-(3-methylbut-2-en-1-yl)-8,17-dioxatetracyclo[8.7.0.0²,⁷.0¹¹,¹⁶]heptadeca-2(7),3,5,11,13,15-hexaen-5-yl]oxy}oxane-2-carboxylic acid
6-(3-methylbut-2-en-1-yl)-8,17-dioxatetracyclo[8.7.0.0²,⁷.0¹¹,¹⁶]heptadeca-2(7),3,5,11(16),12,14-hexaene-5,14-diol = 3,4,5-trihydroxy-6-{[14-hydroxy-6-(3-methylbut-2-en-1-yl)-8,17-dioxatetracyclo[8.7.0.0²,⁷.0¹¹,¹⁶]heptadeca-2(7),3,5,11(16),12,14-hexaen-5-yl]oxy}oxane-2-carboxylic acid
6-(3-methylbut-2-en-1-yl)-8,17-dioxatetracyclo[8.7.0.0²,⁷.0¹¹,¹⁶]heptadeca-2(7),3,5,11(16),12,14-hexaene-5,14-diol = 3,4,5-trihydroxy-6-{[5-hydroxy-6-(3-methylbut-2-en-1-yl)-8,17-dioxatetracyclo[8.7.0.0²,⁷.0¹¹,¹⁶]heptadeca-2(7),3,5,11(16),12,14-hexaen-14-yl]oxy}oxane-2-carboxylic acid
6-(4-hydroxy-3-methylbut-2-en-1-yl)-14-methoxy-8,17-dioxatetracyclo[8.7.0.0²,⁷.0¹¹,¹⁶]heptadeca-2(7),3,5,11(16),12,14-hexaen-5-ol = 3,4,5-trihydroxy-6-{[6-(4-hydroxy-3-methylbut-2-en-1-yl)-14-methoxy-8,17-dioxatetracyclo[8.7.0.0²,⁷.0¹¹,¹⁶]heptadeca-2(7),3,5,11(16),12,14-hexaen-5-yl]oxy}oxane-2-carboxylic acid
6-(4-hydroxy-3-methylbut-2-en-1-yl)-14-methoxy-8,17-dioxatetracyclo[8.7.0.0²,⁷.0¹¹,¹⁶]heptadeca-2(7),3,5,11(16),12,14-hexaen-5-ol = [(4-{5-hydroxy-14-methoxy-8,17-dioxatetracyclo[8.7.0.0²,⁷.0¹¹,¹⁶]heptadeca-2(7),3,5,11(16),12,14-hexaen-6-yl}-2-methylbut-2-en-1-yl)oxy]sulfonic acid
6-[(3,3-dimethyloxiran-2-yl)methyl]-14-methoxy-8,17-dioxatetracyclo[8.7.0.0²,⁷.0¹¹,¹⁶]heptadeca-2(7),3,5,11(16),12,14-hexaen-5-ol = 6-({6-[(3,3-dimethyloxiran-2-yl)methyl]-14-methoxy-8,17-dioxatetracyclo[8.7.0.0²,⁷.0¹¹,¹⁶]heptadeca-2(7),3,5,11(16),12,14-hexaen-5-yl}oxy)-3,4,5-trihydroxyoxane-2-carboxylic acid
14-methoxy-6-(3-methylbut-2-en-1-yl)-8,17-dioxatetracyclo[8.7.0.0²,⁷.0¹¹,¹⁶]heptadeca-2(7),3,5,11(16),12,14-hexaene-5,15-diol = 3,4,5-trihydroxy-6-{[5-hydroxy-14-methoxy-6-(3-methylbut-2-en-1-yl)-8,17-dioxatetracyclo[8.7.0.0²,⁷.0¹¹,¹⁶]heptadeca-2(7),3,5,11(16),12,14-hexaen-15-yl]oxy}oxane-2-carboxylic acid
14-methoxy-6-(3-methylbut-2-en-1-yl)-8,17-dioxatetracyclo[8.7.0.0²,⁷.0¹¹,¹⁶]heptadeca-2(7),3,5,11(16),12,14-hexaene-5,15-diol = 3,4,5-trihydroxy-6-{[15-hydroxy-14-methoxy-6-(3-methylbut-2-en-1-yl)-8,17-dioxatetracyclo[8.7.0.0²,⁷.0¹¹,¹⁶]heptadeca-2(7),3,5,11(16),12,14-hexaen-5-yl]oxy}oxane-2-carboxylic acid
14-methoxy-6-(3-methylbut-2-en-1-yl)-8,17-dioxatetracyclo[8.7.0.0²,⁷.0¹¹,¹⁶]heptadeca-2(7),3,5,11,13,15-hexaene-5,12-diol = 3,4,5-trihydroxy-6-{[5-hydroxy-14-methoxy-6-(3-methylbut-2-en-1-yl)-8,17-dioxatetracyclo[8.7.0.0²,⁷.0¹¹,¹⁶]heptadeca-2(7),3,5,11(16),12,14-hexaen-12-yl]oxy}oxane-2-carboxylic acid
14-methoxy-6-(3-methylbut-2-en-1-yl)-8,17-dioxatetracyclo[8.7.0.0²,⁷.0¹¹,¹⁶]heptadeca-2(7),3,5,11,13,15-hexaene-5,12-diol = 3,4,5-trihydroxy-6-{[12-hydroxy-14-methoxy-6-(3-methylbut-2-en-1-yl)-8,17-dioxatetracyclo[8.7.0.0²,⁷.0¹¹,¹⁶]heptadeca-2(7),3,5,11,13,15-hexaen-5-yl]oxy}oxane-2-carboxylic acid